Regulog: NanR - Streptococcaceae
Species: Streptococcaceae
Database: RegPrecise 3
Biological process: Sialic acid utilization
Effector: N-acetylneuraminic acid
Regulator family: RpiR
Regulator type: Transcription factor
Regulation mode: repressor
Genomes: Streptococcus pyogenes M1 GAS (7 genes); Streptococcus pneumoniae TIGR4 (15 genes); Streptococcus agalactiae 2603V/R (8 genes); Streptococcus uberis 0140J (7 genes); Streptococcus mitis B6 (15 genes); Streptococcus sanguinis SK36 (9 genes); Streptococcus suis 05ZYH33 (2 genes); Streptococcus gordonii str. Challis substr. CH1 (8 genes); Streptococcus dysgalactiae subsp. equisimilis GGS_124 (8 genes); Streptococcus equi subsp. zooepidemicus MGCS10565 (11 genes)
Most common sites: TTGGAAACTAGTTTCTAA, TCTGAAACTACTTTCAGA, AATGAAAGTAGTTTCTAA, AATGAAAGTAGATTCTAA, TCTGAAACTACTTTCAAA, TCTGAAAGTACTTTTAGA

Regulated gene orthologs, most conserved first:
- nanE (N-acetylmannosamine-6-phosphate 2-epimerase (EC 5.1.3.9)): 10 of 10 genomes (SPy0251, SP_1685, SAG0033, SUB1658, smi_0602, SSA_0071, SSU05_1402, SGO_0118, SDEG_1959, Sez_0241)
- nanU (Predicted N-acetylneuraminate ABC transporter, substrat-binding protein): 9 of 10 genomes (SPy0252, SP_1683, SAG0034, SUB1655, smi_0603, SSA_0074, SGO_0120, SDEG_1958, Sez_0246)
- nanV (Predicted N-acetylneuraminate ABC transporter, permease protein 1): 9 of 10 genomes (SPy0254, SP_1682, SAG0035, SUB1657, smi_0604, SSA_0075, SGO_0121, SDEG_1957, Sez_0247)
- nanW (Predicted N-acetylneuraminate ABC transporter, permease protein 2): 9 of 10 genomes (SPy0255, SP_1681, SAG0036, SUB1656, smi_0605, SSA_0076, SGO_0122, SDEG_1956, Sez_0248)
- nanA (N-acetylneuraminate lyase (EC 4.1.3.3)): 9 of 10 genomes (SPy0257, SP_1676, SAG0039, SUB1653, smi_0608, SSA_0078, SGO_0124, SDEG_1953, Sez_0251)
- nanK (N-acetylmannosamine kinase (EC 2.7.1.60)): 9 of 10 genomes (SPy0258, SP_1675, SAG0040, SUB1652, smi_0609, SSA_0079, SGO_0125, SDEG_1952, Sez_0252)
- SDEG_1954 (Predicted membrane protein): 5 of 10 genomes (SPy0256, SAG0038, smi_0607, SDEG_1954, Sez_0250)
- yjgK (Conserved hypothetical protein): 5 of 10 genomes (SAG0037, SUB1654, smi_0606, SDEG_1955, Sez_0249)
- nanP (N-acetylglucosamine-specific PTS system, EIIABC component (EC 2.7.1.69)): 3 of 10 genomes (SP_1684, SSU05_1401, Sez_0242)
- nanR (Sialic acid utilization transcriptional regulator NanR, RpiR family): 2 of 10 genomes (SP_1331, smi_0792)
- nanE2 (N-acetylmannosamine-6-phosphate 2-epimerase (EC 5.1.3.9)): 2 of 10 genomes (SP_1330, smi_0793)
- nanA2 (N-acetylneuraminate lyase (EC 4.1.3.3)): 2 of 10 genomes (SP_1329, smi_0794)
- nanT (Predicted sialic acid transporter): 2 of 10 genomes (SP_1328, smi_0795)
- SP_1327 (Hypothetical protein): 2 of 10 genomes (SP_1327, smi_0796)
- SP_1325 (Predcted oxidoreductase, GFO/IDH/MOCA family): 2 of 10 genomes (SP_1325, smi_0797)
- nanK2 (N-acetylmannosamine kinase (EC 2.7.1.60)): 2 of 10 genomes (SP_1324, smi_0798)
- SGO_0119 (Predicted beta-D-galactosidase): 2 of 10 genomes (SSA_0073, SGO_0119)
- yjhC (Predicted oxidoreductase (EC 1.1.1.-)): 2 of 10 genomes (SSA_0077, SGO_0123)
- neuA (Sialidase (EC 3.2.1.18)): 1 of 10 genomes (SP_1326)
- msmK (Multiple sugar ABC transporter, ATP-binding protein): 1 of 10 genomes (SSA_0072)
